Organism: Francisella tularensis subsp. tularensis (strain WY96-3418)

Sub-pathway: (R)-lactate from methylglyoxal
Step 2 of 2: Hydroxyacylglutathione hydrolase, gene gloB (FTW_0483), UniProt A4IWV0, EC 3.1.2.6
  an S-(2-hydroxyacyl)glutathione + H2O = a 2-hydroxy carboxylate + glutathione + H(+) [RHEA:21864]
  Cofactors: Zn(2+)
  Function: Thiolesterase that catalyzes the hydrolysis of S-D-lactoyl-glutathione to form glutathione and D-lactic acid.
  Evidence for the pathway: by sequence model

Pathway: methylglyoxal degradation (secondary metabolite metabolism) in Francisella tularensis subsp. tularensis (strain WY96-3418).
